LINC01361 (Homo sapiens): relations recorded in Comparative Toxicogenomics Database

LINC01361 is affected by Aflatoxin B2 alpha [PMID 30157460]; acrylamide [PMID 32763439]; benzo[a]pyrene [PMID 30157460]; benzo[e]pyrene [PMID 30157460]; methapyrilene [PMID 30157460]; propofol [PMID 35238236]; trichostatin A [PMID 27188386].